Automatic matches of the figure's words to Homo sapiens gene names (unchecked): COQ4, COQ8B, COQ9, COQ7, COQ10A, COQ3, COQ2, COQ6, COQ5

Paper: PMC6328940
Pathway figure: B‐RA reduces DMQ/CoQ ratio and rescues the encephalopathic phenotype in Coq9 R239X mice
